CTP biosynthesis via de novo pathway in Chlamydia trachomatis serovar D (strain ATCC VR-885 / DSM 19411 / UW-3/Cx)

Class: Pyrimidine metabolism

Sub-pathway: UDP from UMP (UMPK route)
Step 1 of 1: Uridylate kinase, gene pyrH (CT_678), UniProt O84685, EC 2.7.4.22
  UMP + ATP = UDP + ADP [RHEA:24400]
  Regulation: Inhibited by UTP.
  Location: Cytoplasm
  Evidence for the pathway: by sequence model

Sub-pathway: CTP from UDP
Step 2 of 2: CTP synthase, gene pyrG (CT_183), UniProt Q59321, EC 6.3.4.2
  UTP + L-glutamine + ATP + H2O = CTP + L-glutamate + ADP + phosphate + 2 H(+) [RHEA:26426] PMID:8951811
  L-glutamine + H2O = L-glutamate + NH4(+) [RHEA:15889]
  UTP + NH4(+) + ATP = CTP + ADP + phosphate + 2 H(+) [RHEA:16597]
  Regulation: Allosterically activated by GTP, when glutamine is the substrate; GTP has no effect on the reaction when ammonia is the substrate. The allosteric effector GTP functions by stabilizing the protein conformation that binds the tetrahedral intermediate(s) formed during glutamine hydrolysis. Inhibited by the product CTP, via allosteric rather than competitive inhibition.
  Evidence for the pathway: by sequence model
